1D-myo-inositol hexakisphosphate biosynthesis II (mammalian)

Organism: Mus musculus
Source: MouseCyc (gene list; steps from MetaCyc)

Steps:
1. D-myo-inositol (1,4,5)-trisphosphate + ATP => H+ + D-myo-inositol (1,3,4,5)-tetrakisphosphate + ADP (EC 2.7.1.127; 2.7.1.127-RXN)
2. D-myo-inositol (1,3,4,5)-tetrakisphosphate + H2O => D-myo-inositol (1,3,4)-trisphosphate + phosphate (EC 3.1.3.56; RXN-8730)
3. D-myo-inositol (1,3,4)-trisphosphate + ATP => H+ + D-myo-inositol (1,3,4,6)-tetrakisphosphate + ADP (EC 2.7.1.159; 2.7.1.133-RXN)
4. D-myo-inositol (1,3,4,6)-tetrakisphosphate + ATP => H+ + D-myo-inositol 1,3,4,5,6-pentakisphosphate + ADP (EC 2.7.1.140; 2.7.1.140-RXN)
5. ATP + D-myo-inositol 1,3,4,5,6-pentakisphosphate => ADP + phytate + H+ (EC 2.7.1.158; RXN-7163)

Genes (6): Itpk1, Ippk, Itpkb, Itpka, Itpkc, Inpp5j

Identifier: PWY-6362
Synonyms: phytate biosynthesis
Pathway class: Phytate Biosynthesis
Part of: superpathway of inositol phosphate compounds
Expected taxonomic range: Metazoa
Key reactions: inositol (1,3,4,5,6)-pentakisphosphate 2-kinase
